Curated chemical-gene interactions, Comparative Toxicogenomics Database
Organism: Mus musculus

The compound results in increased expression of protein:
- Fosl1, Il1rl1, Orm2, Vegfa (PMID 20025956)

The compound results in decreased activity of protein:
- Il4i1 (PMID 15383589)
- Ptgs2 (PMID 12538810)

The compound analog results in increased phosphorylation of protein:
- Insr (PMID 24287560)

Interactions in context:
- BCHE protein mutant form results in increased abundance of the compound (PMID 25814464)
- [BCHE protein mutant form results in increased hydrolysis of Cocaine] which results in increased abundance of the compound (PMID 25814464)
- the compound analog inhibits the reaction [EGF protein promotes the reaction [STAT3 protein binds to EGFR protein]] (PMID 26088127)
- the compound analog inhibits the reaction [EGF protein results in increased phosphorylation of STAT3 protein] (PMID 26088127)
- the compound inhibits the reaction [PTGS2 protein results in increased metabolism of Arachidonic Acid] (PMID 12538810)
- 4,4'-Diisothiocyanostilbene-2,2'-Disulfonic Acid inhibits the reaction [SLC4A2 protein results in increased uptake of the compound] (PMID 9563070)
- Bicarbonates inhibits the reaction [SLC4A2 protein results in increased uptake of the compound] (PMID 9563070)
- Chlorides inhibits the reaction [SLC4A2 protein results in increased uptake of the compound] (PMID 9563070)
- SLC4A2 protein results in increased uptake of the compound (PMID 9563070)
- the compound analog results in decreased phosphorylation of and results in decreased activity of STAT3 protein (PMID 26088127)

Effects on cell and tissue processes:
- the compound results in decreased DNA synthesis involved in DNA replication, in Connective Tissue, Cell Line (PMID 20650509)
- the compound analog results in increased positive regulation of cell death, in NIH 3T3 Cells, Cell Line, Transformed (PMID 26088127)
- the compound analog results in increased positive regulation of insulin receptor signaling pathway, in Muscle Fibers, Skeletal, Cell Line (PMID 24287560)
- [the compound analog results in increased positive regulation of insulin receptor signaling pathway] which results in increased uptake of Deoxyglucose, in Muscle Fibers, Skeletal, Cell Line (PMID 24287560)
- the compound inhibits the reaction [[Adenine affects urea metabolic process] which results in increased abundance of Urea], in Serum (PMID 36849798)

Compound: Benzoic Acid (MeSH D019817)
